Ligand: Ptn
Organism: Rattus norvegicus
Protein name: Pleiotrophin

Receptors in cell-cell communication lists:
Alk: listed by ConnectomeDB2025; inferred from the human pair; PMID 11278720
Itgam: listed by ConnectomeDB2025; inferred from the human pair; PMID 28939773
Itgav: listed by ConnectomeDB2025; inferred from the human pair; PMID 19141530
Itgb2: listed by ConnectomeDB2025; inferred from the human pair; PMID 28939773
Itgb3 (Integrin beta-3): listed by ConnectomeDB2025; inferred from the human pair; PMID 19141530
Kdr (Vascular endothelial growth factor receptor 2): listed by ConnectomeDB2025; inferred from the human pair; PMID 32681389
Mfrp: listed by ConnectomeDB2025; inferred from the human pair; PMID 36178190
Nrp1 (Neuropilin-1): listed by ConnectomeDB2025; inferred from the human pair; PMID 26408254
Ptprb: listed by ConnectomeDB2025; PMID 9660874
Ptprz1 (Receptor-type tyrosine-protein phosphatase zeta): listed by ConnectomeDB2025; inferred from the human pair; PMID 10212223, 10706604, 16814777
Rnf167 (E3 ubiquitin-protein ligase RNF167): listed by ConnectomeDB2025; inferred from the human pair; PMID 36178190
Ror1: listed by ConnectomeDB2025; inferred from the human pair; PMID 36178190
Sdc1 (Syndecan-1): listed by ConnectomeDB2025; inferred from the human pair; PMID 15226297
Sdc2 (Syndecan-2): listed by ConnectomeDB2025; inferred from the human pair; PMID 39285301
Sdc3 (Syndecan-3): listed by ConnectomeDB2025; PMID 8175719
Sdc4 (Syndecan-4): listed by ConnectomeDB2025; inferred from the human pair; PMID 15226297